MNXR101540: Omega-3 desaturase (18:3(9Z,12Z,15Z)/16:4(4Z,7Z,10Z,13Z)) (MGDG)

Reaction: Monogalactosyldiacylglycerol (1-(9Z,12Z)-octadecadienoyl,2-(4Z,7Z,10Z,13Z)-hexadecatetraenoyl, 18:2(9Z,12Z)/16:4(4Z,7Z,10Z,13Z)) (MNXM146291) + an oxidized ferredoxin [iron-sulfur] cluster (MNXM178) + O2 (MNXM735438) + 4 NADPH (MNXM738702) = Monogalactosyldiacylglycerol (1-(9Z,12Z,15Z)-octadecatrienoyl,2-(4Z,7Z,10Z,13Z)-hexadecatetraenoyl, 18:3(9Z,12Z,15Z)/16:4(4Z,7Z,10Z,13Z)) (MNXM146295) + a reduced ferredoxin [iron-sulfur] cluster (MNXM169) + 4 NADP(+) (MNXM5) + 2 H2O (WATER)
Not balanced or not checked.

The same reaction in each source database:
- BiGG MGDGW3DS1839Z12Z15Z1644Z7Z10Z13Z1 (Omega-3 desaturase (18:3(9Z,12Z,15Z)/16:4(4Z,7Z,10Z,13Z)) (MGDG)): Reduced ferredoxin + 2 H2O H2O + Monogalactosyldiacylglycerol (1-(9Z,12Z,15Z)-octadecatrienoyl,2-(4Z,7Z,10Z,13Z)-hexadecatetraenoyl, 18:3(9Z,12Z,15Z)/16:4(4Z,7Z,10Z,13Z)) + 4 Nicotinamide adenine dinucleotide phosphate = Oxidized ferredoxin + Monogalactosyldiacylglycerol (1-(9Z,12Z)-octadecadienoyl,2-(4Z,7Z,10Z,13Z)-hexadecatetraenoyl, 18:2(9Z,12Z)/16:4(4Z,7Z,10Z,13Z)) + 4 Nicotinamide adenine dinucleotide phosphate - reduced + O2 O2
- ModelSEED rxn34985 (omega-3 desaturase (18:3(9Z,12Z,15Z)/16:4(4Z,7Z,10Z,13Z)) (MGDG); R_MGDGW3DS1839Z12Z15Z1644Z7Z10Z13Z1): 4 NADPH + O2 + Oxidizedferredoxin + Monogalactosyldiacylglycerol (1-(9Z,12Z)-octadecadienoyl,2-(4Z,7Z,10Z,13Z)-hexadecatetraenoyl, 18:2(9Z,12Z)/16:4(4Z,7Z,10Z,13Z)) = 2 H2O + 4 NADP + Reducedferredoxin + Monogalactosyldiacylglycerol (1-(9Z,12Z,15Z)-octadecatrienoyl,2-(4Z,7Z,10Z,13Z)-hexadecatetraenoyl, 18:3(9Z,12Z,15Z)/16:4(4Z,7Z,10Z,13Z))
